Automatic matches of the figure's words to Homo sapiens gene names (unchecked): OSBPL11, PIK3CA, PIK3CB, PIK3CD, PIK3CG, PIK3R3, PIK3R4, PIK3R5, PIK3R6, PIK3R1, PIK3R2, AKT1, AKT2, AKT3, MTOR

Caption: Schematic diagram of miR-7-5p mimics transfected into BMSCs. The extracted exosome miR-7-5p inhibits leukemia proliferation and promotes apoptosis by negatively regulating OSBPL11 and inhibiting PI3K/AKT/mTOR signaling pathway phosphorylation
Paper: Bone mesenchymal stem cell-derived exosomal microRNA-7-5p inhibits progression of acute myeloid leukemia by targeting OSBPL11. Duanfeng Jiang, et al. J Nanobiotechnology. 2022;20:29. PMC8744354, F9
Pathway figure: Bone mesenchymal stem cell-derived exosomal microRNA-7-5p inhibits progression of acute myeloid leukemia by targeting OSBPL11
